Pathway figure: Intracellular regulators that link morphogen signaling pathways during DV and AP patterning of the ectoderm in vertebrate embryos
Paper: Intracellular Communication among Morphogen Signaling Pathways during Vertebrate Body Plan Formation. Kimiko Takebayashi-Suzuki, et al. Genes (Basel). 2020 Mar;11(3):341. PMC7141137, Figure 3
Candidate Homo sapiens genes, from OCR of the figure and alias matching: SIX3, FOXB1, CLK2, ZBTB14, CTNNB1, EVX1

Caption: Intracellular regulators that link morphogen signaling pathways during DV and AP patterning of the ectoderm in vertebrate embryos. The genes six3 and evx1 are expressed in the anterior and posterior neuroectoderm, respectively. Although both Six3 and Evx1 interfere with the BMP pathway by suppressing BMP ligand expression, these factors have opposite functions in AP patterning of the ectoderm. Six3 suppresses the expression of Wnt ligands to facilitate the formation of anterior neural tissue. Evx1 activates RA signaling by the induction of RA-synthesizing enzyme and the suppression of RA-degrading enzyme and thus enhances posterior development. FoxB1, Zbtb14, and Clk2 (highlighted in the orange square) reduce the level of C-terminally phosphorylated Smad1/5/8 (pSmad1/5/8) to inhibit BMP signaling, thereby promoting neural induction (dorsalization) of the ectoderm. These three factors are also involved in the posteriorization of neural tissue induced by BMP inhibition, albeit through different mechanisms. FoxB1 induces the expression of Wnt and FGF ligands, and Zbtb14 enhances Wnt signaling by increasing the accumulation of β-Catenin. Clk2 elevates the level of diphosphorylated mitogen-activated kinase (dpMAPK) induced by FGF, and thus Clk2 promotes FGF-mediated posteriorization. Green, neural/dorsal ectoderm; blue, epidermal/ventral ectoderm; D, dorsal; V, ventral; A, anterior; P, posterior.
